ACSM4 (Homo sapiens): relations recorded in Comparative Toxicogenomics Database

ACSM4 is affected by (+)-catechin [PMID 24763279]; benzo[a]pyrene [PMID 27901495].